Relations between molecules in a Homo sapiens pathway from INOH.
These relations were computed from reaction records, so a cited paper may support only one of the underlying steps. Where INOH names a whole class, such as kinases, every member is listed, tested or not.

- 2-Deoxy-D-ribose 1-phosphate is consumed under control of TYMP.
- thymidine is consumed under control of TYMP [PMID 718961, 1590793, 7028324, 7284378, 9693094, 11103787].
- thymine is consumed under control of TYMP [PMID 718961, 1590793, 7028324, 7284378, 9693094, 14725767].
- 2-Deoxy-D-ribose 1-phosphate is used to produce thymidine.
- thymidine is used to produce 2-Deoxy-D-ribose 1-phosphate; thymine [PMID 718961, 1590793, 7028324, 7284378, 9693094, 14725767].
- thymine is used to produce thymidine [PMID 718961, 1590793, 7028324, 7284378, 9693094, 14725767].
- TYMP controls production of 2-Deoxy-D-ribose 1-phosphate [PMID 11103787]; thymidine [PMID 718961, 1590793, 7028324, 7284378, 9693094, 14725767]; thymine [PMID 718961, 1590793, 7028324, 7284378, 9693094, 11103787].
- 2-Deoxy-D-ribose 1-phosphate reacts with thymine.
- Orthophosphate reacts with thymidine.

Genes (1): TYMP
Small molecules (4): 2-Deoxy-D-ribose 1-phosphate; Orthophosphate; thymidine; thymine

Pathway: Thymidine + Orthophosphate = 2-Deoxy-D-ribose 1-phosphate + Thymine ( Pyrimidine Nucleotides and Nucleosides metabolism )